A KEGG ortholog group

Pathways
* beta-Lactam resistance (map01501)

Functional classification
* KEGG Orthology (KO) > Brite Hierarchies > Protein families: signaling and cellular processes > Antimicrobial resistance genes
* Enzymes > 3. Hydrolases > 3.5  Acting on carbon-nitrogen bonds, other than peptide bonds > 3.5.2  In cyclic amides > 3.5.2.6  beta-lactamase
* Antimicrobial resistance genes > Gene variants > beta-Lactamase genes > Class D [MT]
* Antimicrobial resistance: KEGG signatures [br01600.html] > Signature KOs for antimicrobial resistance

This ortholog is beta-lactamase class D OXA-464.
KEGG ortholog K22334
Symbol: blaOXA-464
EC: 3.5.2.6

Cross-references
* COG: COG2602
* GO: 0008800 0008658
